H6pd function in liver and muscle
GO-CAM causal activity model. Organism: Mus musculus.

Activities:
1. glucose-6-phosphate dehydrogenase activity, enabled by H6pd [mutant phenotype: PMID 18222920]
   occurs in: skeletal muscle [PMID 18222920]; sarcoplasmic reticulum [PMID 18222920]
2. glucose-6-phosphate dehydrogenase activity, enabled by H6pd [mutant phenotype: PMID 18222920]
   occurs in: liver [PMID 18222920]; endoplasmic reticulum [PMID 18222920]

Gene products: H6pd